autophagy-related protein 13
KEGG ortholog K08331
Symbol: ATG13

[Pathways]
- Autophagy - other (map04136)
- Autophagy - yeast (map04138)
- Autophagy - animal (map04140)
- Longevity regulating pathway (map04211)
- Alzheimer disease (map05010)
- Amyotrophic lateral sclerosis (map05014)
- Huntington disease (map05016)
- Spinocerebellar ataxia (map05017)
- Pathways of neurodegeneration - multiple diseases (map05022)

[Functional classification]
- KEGG Orthology (KO) > Brite Hierarchies > Protein families: genetic information processing > Membrane trafficking
- KEGG Orthology (KO) > Brite Hierarchies > Protein families: genetic information processing > Mitochondrial biogenesis
- Membrane trafficking > Autophagy > Autophagosome formation proteins > ULK complex
- Membrane trafficking > Autophagy > Autophagosome formation proteins > Atg1 complex
- Mitochondrial biogenesis > Mitochondrial quality control factors > Mitophagy factors > Parkin-independent mechanism factors

[Genes in model organisms]
- Homo sapiens (human): ATG13
- Mus musculus (house mouse): Atg13
- Drosophila melanogaster (fruit fly): Atg13
- Caenorhabditis elegans (nematode): atg-13
- Saccharomyces cerevisiae (budding yeast): ATG13
- Arabidopsis thaliana (thale cress): AT3G18770, ATG13
- Rattus norvegicus (rat): Atg13
- Danio rerio (zebrafish): atg13
- Schizosaccharomyces pombe (fission yeast): atg13
- Oryza sativa japonica (Japanese rice): 4336527, 9271984, 9272454

[References]
- Mercer CA et al. A novel, human Atg13 binding protein, Atg101, interacts with ULK1 and is essential for macroautophagy. Autophagy 5:649-62 (2009) doi:10.4161/auto.5.5.8249
- Wallot-Hieke N et al. Systematic analysis of ATG13 domain requirements for autophagy induction. Autophagy 14:743-763 (2018) doi:10.1080/15548627.2017.1387342
